SERPINA3 (Homo sapiens): relations recorded in Comparative Toxicogenomics Database
Pathway Commons computed the links between genes from records about chemicals. Many just mean that two genes share a chemical or a treatment in the cited papers.

SERPINA3 has its expression controlled by INS [PMID 28628672]; TGFB1 [PMID 30165855].
SERPINA3 has its state changed by ABCB1 [PMID 23896426, 25728017]; ABCG2 [PMID 23896426, 37660740]; ALAD [PMID 16341691, 19515364, 20510440, 23896426, 30025905, 30081045]; ALDH2 [PMID 23896426, 28212632]; ATOX1 [PMID 23896426, 32278528]; ATP7A [PMID 11350187, 14985339, 15467011, 15923132, 21336677, 23345593 and 5 more]; ATP7B [PMID 16549536, 23896426, 24368744, 24522273, 32278528]; BACH1 [PMID 23896426, 36096218]; CA1 [PMID 23720494, 23896426]; CLDN3 [PMID 23053666, 23896426]; CLDN4 [PMID 23053666, 23896426]; EGF [PMID 1502195, 23896426]; ESR1 [PMID 23896426, 31689473]; GCLC [PMID 23896426]; GCLM [PMID 23896426, 25728017]; GSTT1 [PMID 23896426, 25728017]; HECTD4 [PMID 23896426, 28212632]; HSPA1B [PMID 16513158, 23896426]; IFNA1 [PMID 16005709, 23896426]; IFNA13 [PMID 16005709, 23896426]; IFNG [PMID 19306086, 23896426]; IL1A [PMID 1502195, 9278552, 23896426]; IL1B [PMID 1502195, 23896426]; IL6 [PMID 16513158, 20471814, 21333594, 23896426]; LEP [PMID 10965932, 23896426].
SERPINA3 has its state changed by MCOLN1 [PMID 20864526, 23896426]; MIR182 [PMID 22045813, 23896426]; MIR183 [PMID 22045813, 23896426]; MIR96 [PMID 22045813, 23896426]; MT1A [PMID 22995156, 23896426]; MT2A [PMID 20303360, 21328412, 22005883, 23896426]; MTHFR [PMID 23896426, 24583748]; MYL2 [PMID 23896426, 28212632]; NBDY [PMID 23720494, 23896426]; NGB [PMID 19154338, 23896426]; PPCDC [PMID 23720494, 23896426]; PSEN1 [PMID 21239495, 23896426]; SCO1 [PMID 21563821, 23896426]; SCO2 [PMID 21563821, 23345593, 23896426]; SELENBP1 [PMID 23720494, 23896426]; SLC11A2 [PMID 12388109, 19306086, 22562489, 23896426, 25483413, 28904291]; SLC30A1 [PMID 18615482, 23896426]; SLC30A2 [PMID 17065149, 17126599, 17349999, 19494234, 19496757, 23896426]; SLC30A3 [PMID 17349999, 23896426]; SLC30A5 [PMID 17234632, 23896426]; SLC30A8 [PMID 16984975, 23896426]; SLC31A1 [PMID 23896426, 25594011, 32278528]; SLC31A2 [PMID 23896426, 24522273]; SLC39A1 [PMID 11301334, 12888280, 14525987, 15322118, 17126599, 23896426 and 1 more]; SLC39A14 [PMID 23896426, 28904291].
SERPINA3 has its state changed by SLC39A4 [PMID 12801924, 14709598, 15322118, 17126599, 17202136, 23896426]; SLC39A6 [PMID 12839489, 17126599, 18272141, 23896426]; SLC39A8 [PMID 18390834, 22345571, 23896426, 26102734, 34822840]; SLC47A1 [PMID 23896426, 27871888]; SLC47A2 [PMID 23896426, 27871888]; SLC4A7 [PMID 17687451, 23896426]; SLC8A1 [PMID 10329968, 23896426]; SMIM1 [PMID 23720494, 23896426]; STIM1 [PMID 23896426, 24953315]; TNF [PMID 7532385, 16513158, 19306086, 22345571, 23896426]; TRPC1 [PMID 23896426, 24953315]; TRPM7 [PMID 23896426, 30770447, 32080757]; TRPV5 [PMID 23896426, 23968883]; TRPV6 [PMID 21146870, 23896426, 23968883]; VDR [PMID 19515364, 20692022, 23433214, 23896426].
SERPINA3 is affected by (+)-catechin [PMID 24763279]; 1,1,1-Trichloro-2-(o-chlorophenyl)-2-(p-chlorophenyl)ethane [PMID 22609851]; 1-[(4-chlorophenyl)-phenylmethyl]-4-methylpiperazine [PMID 15342952]; 1-methylphenanthrene [PMID 17690111]; 1-naphthyl isothiocyanate [PMID 17175557]; 17beta-estradiol [PMID 10811566, 17404688, 19619570, 21185374, 22574217, 22609851 and 2 more]; 2,3,7,8-tetrachlorodibenzodioxine [PMID 19619570, 20106945, 21632981, 26238291]; 3-isobutyl-1-methyl-7H-xanthine [PMID 28628672]; 4,4'-sulfonyldiphenol [PMID 28628672]; 9-cis-retinoic acid [PMID 15982314]; Acetylglucosamine [PMID 18047607]; BKM120 [PMID 36139627]; CGP 52608 [PMID 28238834]; Citalopram [PMID 17567588]; Citalopram analog [PMID 17567588]; Copper; Lactic Acid [PMID 30851411]; Mercury [PMID 22030286]; N(alpha)-methyl-L-tryptophan [PMID 31054353]; T-2 toxin [PMID 31863870]; Zinc deficiency; acetylsalicylic acid [PMID 11906190, 15456535]; all-trans-4-oxoretinoic acid [PMID 15982314]; all-trans-retinoic acid [PMID 15982314, 23830798]; alpha-Zearalanol [PMID 10811566].
SERPINA3 is affected by amitriptyline [PMID 15342952, 17175557, 17567588]; benzo[a]pyrene [PMID 17690111, 22316170, 26238291, 27901495]; benzo[b]fluoranthene [PMID 17690111]; beta-naphthoflavone [PMID 17175557]; bisphenol A [PMID 28628672, 30903817]; butan-1-ol [PMID 29432896]; cadmium atom; cadmium dichloride [PMID 12160620, 26472689]; calcitriol [PMID 21592394, 26485663]; chlorpromazine [PMID 15342952, 17175557]; clomipramine [PMID 15342952, 17175557]; clozapine [PMID 15342952, 17175557]; copper(II) sulfate [PMID 19549813]; cosmetic [PMID 33325755]; cyclosporin A [PMID 20106945, 21632981, 22147139, 25562108, 27989131]; deoxynivalenol [PMID 31863870]; dexamethasone [PMID 28628672]; dibenz[a,h]anthracene [PMID 17690111]; dibenzo[a,l]pyrene [PMID 17690111]; diethylstilbestrol [PMID 10811566]; doxepin [PMID 17567588]; ethanol [PMID 29432896]; flame retardant [PMID 33325755]; flecainide [PMID 15342952, 17175557]; fluoranthene [PMID 17690111].
SERPINA3 is affected by fluoxetine [PMID 15342952, 17175557, 17567588]; haloperidol [PMID 17175557, 34122009]; hydrogen peroxide [PMID 26339600]; imipramine [PMID 15342952, 17567588]; indometacin [PMID 28628672]; isotretinoin [PMID 15982314]; ivermectin [PMID 32959892]; ketoconazole [PMID 15342952, 17175557]; lead(0) [PMID 28903495]; loratadine [PMID 15342952]; methylarsonous acid [PMID 23876855]; nickel atom [PMID 24768652, 25583101]; olanzapine [PMID 25821032]; paracetamol [PMID 17175557, 26690555, 29067470]; pentamidine [PMID 15342952]; perfluorooctanoic acid [PMID 26879310, 33325755]; perhexiline [PMID 15342952, 17175557]; phytoestrogen [PMID 33325755]; plasticiser [PMID 33325755]; potassium chromate [PMID 22714537]; progesterone [PMID 17404688]; raloxifene hydrochloride [PMID 21185374]; rofecoxib [PMID 17070997]; sertraline [PMID 15342952, 17567588]; silicon dioxide [PMID 25895662].
SERPINA3 is affected by sodium arsenite [PMID 28589171]; sotalol [PMID 17175557]; sotorasib [PMID 36139627]; tamoxifen [PMID 15342952, 17175557]; temozolomide [PMID 31758290]; testosterone [PMID 21592394]; testosterone enanthate [PMID 17440010]; tetracycline [PMID 17175557]; thioridazine [PMID 15342952, 17175557]; trametinib [PMID 36139627]; trichlorfon [PMID 10599054]; tris(2-butoxyethyl) phosphate [PMID 29024780]; zimeldine [PMID 15342952, 17175557]; zoledronic acid [PMID 24714768].
SERPINA3 is in a complex with RORA.